Organism: Homo sapiens

Receptors in cell-cell communication lists:
1. PRLR (Prolactin receptor): listed by Cellinker (via LIANA), LIANA consensus, NicheNet v2
2. CADM3 (Cell adhesion molecule 3): listed by Cellinker (via LIANA), NicheNet v2

Ligand: IMPG2
Protein name: Interphotoreceptor matrix proteoglycan 2